Proposed mechanism of action
Golgi phosphoprotein 2 (GOLPH2) is a novel bile acid-responsive modulator of oesophageal cell migration and invasion. Anne-Marie Byrne, et al. Br J Cancer. 2015 Nov 3;113(9):1332-1342. PMC4815786, Figure 6

Proposed mechanism of action. (A) GOLPH2 is normally resident at the cis-Golgi-network and can traffic to distal parts of the cell including sorting endosomes (SE) and the Trans-Golgi-Network (TGN). GOLPH2 is efficiently retrieved from distal compartments back to the Golgi via an early endosome (EE)-dependant, late endosome (LE)-independent pathway. (B) Overexpression of GOLPH2 in Hepatocellular carcinoma saturates the retrieval system resulting in secretion. (C) Golgi structure is altered in cancer and in response to acid reflux (containing DCA) resulting in GOLPH2 localisation at the TGN and cleavage at the PC site resulting in secretion.

Candidate Homo sapiens genes, from OCR of the figure and alias matching: TG, GOLM1, CISH
